A drug

## Properties
* Formula: C5H6N2OS
* Exact mass: 142.0201
* Mol weight: 142.18

## Efficacy
* Antithyroid, Thyroid hormone synthesis inhibitor

## Targets
* TPO

## Pathways of the targets
* Thyroid hormone synthesis (hsa04918)

## Class
* Hormonal agent
* DG01934  Antithyroid agent

The drug described above: Methylthiouracil (INN)
KEGG drug D07231
Also called: Thimecil (TN)

## Classification
* Anatomical Therapeutic Chemical (ATC) classification > H SYSTEMIC HORMONAL PREPARATIONS, EXCL. SEX HORMONES AND INSULINS > H03 THYROID THERAPY > H03B ANTITHYROID PREPARATIONS > H03BA Thiouracils > H03BA01 Methylthiouracil
* Drug groups > Hormonal agent > DG01934  Antithyroid agent
* Target-based classification of drugs > Enzymes > Oxidoreductases (EC1) > Peroxidase > TPO

## Comment
* Same as: C19265
* ATC code: H03BA01

## Cross-references
* CAS: 56-04-2
* PubChem: 51091569
* ChEBI: 82346
* LigandBox: D07231
* J-GLOBAL: J4.566G
